Reaction: H2O2 + 3,4-Dihydroxyphenyl propionic acid <-> 2 H2O + 3,4-Dihydro-3,4-dioxobenzenepropanoic acid (SABIO-RK)

Armoracia rusticana: peroxidase (EC 1.11.1.7), PRXC1A (P00433). Source: Reactivity of horseradish peroxidase compound II toward substrates: kinetic evidence for a two-step mechanism (PMID 11052672).
  - H2O2 + 3,4-Dihydroxyphenyl propionic acid => H2O + 3,4-Dihydro-3,4-dioxobenzenepropanoic acid; rate law Ping Pong; 25 °C; Vmax 3.12e-06 ± 1.2e-07 M s^-1, concentration(H2O2) 0 to 0.0002 M, concentration(3,4-Dihydroxyphenyl propionic acid) 0 to 0.01 M, kcat 1558 ± 120 s^-1, Km(H2O2) 9.74e-05 ± 5e-06 M, concentration(unknown compound) 1e-09 M, Km(3,4-Dihydroxyphenyl propionic acid) 0.0043 ± 0.0003 M